Process of necroptosis
Programmed Cell Death in Liver Fibrosis. Ruoyu Gao, et al. J Inflamm Res. 2023;16(2):NA. PMC10478980, F1

The process of necroptosis. The interaction between TNF and TNFR stimulates the assembly of the TNFR complex, which consists of TRADD, TRAF2, RIPK1, CIAP1/2, and LUBAC. This complex has the ability to facilitate the phosphorylation of RIPK1, which subsequently results in the phosphorylation of RIPK3. Ultimately, the activation of RIPK3 can also occur via the LPS-TLR signaling pathway in the presence of TRIF. The phosphorylation of RIPK3 is known to facilitate the phosphorylation of MLKL, which in turn can lead to its oligomerization and translocation to the cellular membrane. This event is responsible for the disruption of membrane integrity and cytosolic osmolarity, ultimately resulting in membrane permeabilization. Inhibition of NF-κB activity driven by complex I can result in the induction of apoptosis through the involvement of complex II, comprising TRADD, TRAF2, RIPK1, FADD, casepase8, and cFLIP, which cleaves RIPK1 to prevent necroptosis. Additionally, the activation of MLKL can stimulate the NLRP3-caspase1 inflammasome, leading to the release of IL-1β and IL-18.

Automatic matches of the figure's words to Homo sapiens gene names (unchecked): TNF, TRADD, TRAF2, RIPK2, RIPK1, RIPK3, TLR4, MLKL, FADD, NLRP3
